Text mining of the figure suggests these Homo sapiens genes: AR, PDK1, SP1, NDRG1, RANBP1, SGK1, TSC2, GATA3, JUNB, MGMT, GSK3B, RHEB, MDM2, FOXO1, CTNNB1, IL23R, FOXP3

Caption: Signaling pathway of SGK1 in oncology. SGK1 regulates tumor growth, survival, metastasis, autophagy, immunoregulation, Ca2+signaling, CSCs, and the cell cycle through phosphorylating different substrates.CSC, cancer stem cell; SGK1, serum and glucocorticoid-inducible kinase 1.
Paper: The prospect of serum and glucocorticoid-inducible kinase 1 (SGK1) in cancer therapy: a rising star. Ruizhe Zhu, et al. Ther Adv Med Oncol. 2020;12:1758835920940946. PMC7364809, F2
Pathway figure: Signaling pathway of SGK1 in oncology
